Candidate Homo sapiens genes, from OCR of the figure and alias matching: ATM, MDM2, MAP2K6, MAPK8, SERPINB5, TP53TG5

Caption: CRT-knockdown correlates with the modulation of p53 and MAPK pathways. a Possible role of calreticulin in the p53 pathway. Activated p53 suppresses the processes of tumor formation and progression through the activation of SERPINB5, TP53I11 and TP53TG5. Calreticulin possibly blocks p53 stimulatory effects of these processes. b Possible contribution of calreticulin in the MAPK pathway. MEKs are activated following the attachment of growth factors and other ligands to the surface receptors. This leads to the activation of sequential phosporylation processes, enhancement of transcriptional activities and finally regulation of gene expression. MAP2K6 and MAPK8 are two significantly modulated MAPKs following CRT knockdown (p < 0.05) while MKK1 and MKK4 have also shown some changes in their expression levels. Calreticulin possibly has a stimulatory effect on the production of MKKs
Paper: Calreticulin mediates an invasive breast cancer phenotype through the transcriptional dysregulation of p53 and MAPK pathways. Mohammadreza Zamanian, et al. Cancer Cell Int. 2016;16:56. PMC4944499, F7
Pathway figure: CRT-knockdown correlates with the modulation of p53 and MAPK pathways
